limonene,NADPH:oxygen oxidoreductase
KEGG reaction R09393

Equation
(R)-Limonene + NADPH + Oxygen + H+ <=> Limonene-1,2-epoxide + NADP+ + H2O

Compounds
* H2O (C00001, H2O)
* NADPH (C00005, C21H30N7O17P3)
* NADP+ (C00006, C21H29N7O17P3)
* Oxygen (C00007, O2)
* H+ (C00080, H)
* (R)-Limonene (C06099, C10H16)
* Limonene-1,2-epoxide (C07271, C10H16O)

Substrate-product pairs
* NADPH / NADP+ (RC00001)
* (R)-Limonene / Limonene-1,2-epoxide (RC01506)

Pathways
* Limonene degradation (map00903)
* Microbial metabolism in diverse environments (map01120)

Enzymes
* limonene 1,2-monooxygenase (EC 1.14.13.107)

Orthologs
* limonene 1,2-monooxygenase (limB, K14733)

Cross-references
* RHEA: 26100
